NAD(+) biosynthesis in Bacillus licheniformis (strain ATCC 14580 / DSM 13 / JCM 2505 / CCUG 7422 / NBRC 12200 / NCIMB 9375 / NCTC 10341 / NRRL NRS-1264 / Gibson 46)

Class: Cofactor biosynthesis

Sub-pathway: deamido-NAD(+) from nicotinate D-ribonucleotide
Step 1 of 1: Probable nicotinate-nucleotide adenylyltransferase, gene nadD (BLi02757), UniProt Q65H36, EC 2.7.7.18
  nicotinate beta-D-ribonucleotide + ATP + H(+) = deamido-NAD(+) + diphosphate [RHEA:22860]
  Function: Catalyzes the reversible adenylation of nicotinate mononucleotide (NaMN) to nicotinic acid adenine dinucleotide (NaAD).
  Evidence for the pathway: by sequence model

Sub-pathway: NAD(+) from deamido-NAD(+) (ammonia route)
Step 1 of 1: NH(3)-dependent NAD(+) synthetase, gene nadE (BLi00370), UniProt Q65NN6, EC 6.3.1.5
  deamido-NAD(+) + NH4(+) + ATP = AMP + diphosphate + NAD(+) + H(+) [RHEA:21188]
  Function: Catalyzes the ATP-dependent amidation of deamido-NAD to form NAD. Uses ammonia as a nitrogen source.
  Evidence for the pathway: by sequence model

Sub-pathway: quinolinate from iminoaspartate
Step 1 of 1: Quinolinate synthase, gene nadA (BLi02912), UniProt Q65GN4, EC 2.5.1.72
  iminosuccinate + dihydroxyacetone phosphate => quinolinate + phosphate + 2 H2O + H(+) [RHEA:25888]
  Cofactors: [4Fe-4S] cluster
  Location: Cytoplasm
  Function: Catalyzes the condensation of iminoaspartate with dihydroxyacetone phosphate to form quinolinate.
  Evidence for the pathway: by sequence model
